Caption: The potential physiological functions of Equol. Indole-3-acetic acid plays a role in alleviating intestinal inflammation by promoting the production of equol by Bifidobacterium pseudolongum in mice [19]; S-equol can inhibit osteoclast differentiation and stimulate apoptosis of mature osteoclasts via inducing caspase-3/7 activity in BMCs and RAW 264.7 cells [21]; S-equol can alleviate the depressive-like behavior and neuroinflammation induced by LPS via the TLR4/NF-κB signaling pathway in mice [20]; S-equol can lower the fasting blood sugar level and inhibit the gene expression of liver enzymes related to glucose metabolism in mice, showed a potential anti-diabetic roles [18]; S-equol showed an anti-breast cancer role via up-regulating miR-10a-5p and inhibiting the PI3K/AKT pathway [22]. This Figure was created in BioRender. (2025) https://BioRender.com/fgldagm (accessed on 25 August 2025)
Paper: In Vivo and In Vitro Mechanisms of Equol Synthesis and Key Influencing Factors: A Critical Review. Tianmeng Zhang, et al. Nutrients. 2025 Nov;17(21). PMC12610683, F1
Pathway figure: Potential physiological functions of Equol
